Gtsf1 (MGI:MGI:1921424)
GO-CAM causal activity model. Organism: Mus musculus.

Other statements:
- Gtsf1 (located in cytoplasm (part of spermatid; part of testis)) [direct assay: PMID 17919994]
- Gtsf1 (located in cytoplasm (part of testis; part of spermatocyte)) [direct assay: PMID 17919994]